Text mining of the figure suggests these Homo sapiens genes: TSC1, TSC2, RHEB, ULK1, MLST8, ATG13, BECN1, MTOR, DEPTOR, ATG101, ULK2, ATG14

Caption: Mechanisms of autophagy initiation regulated by AMPK and mTORC1. AMPK, as a sensor of energy deficiency, plays a critical role in initiating autophagy by phosphorylating key regulators involved in autophagy and mTORC1 signaling pathways. Under low energy or nutrient-deficient conditions, AMPK phosphorylates TSC2 (in the TSC1/TSC2 complex), Raptor, and Unc-51-like kinase 1 (ULK1), each triggering downstream reactions that promote autophagy. AMPK phosphorylates TSC2, a GTPase-activating protein (GAP) for Rheb. This phosphorylation inhibits Rheb by converting it from its active GTP-bound state to an inactive GDP-bound form, reducing mTORC1 activity, which normally inhibits autophagy. AMPK phosphorylates regulatory-associated protein of mTOR complex (Raptor), an essential regulatory component of mTORC1, thereby inhibiting mTORC1 function. Reduced mTORC1 activity promotes autophagy by allowing ULK1 activation. AMPK directly phosphorylates ULK1, which serves dual roles—either restraining the overactivation of autophagy or stimulating the downstream autophagy machinery. Phosphorylation of ULK1 by AMPK promotes the initiation of autophagy in response to nutrient deficiency. These interconnections illustrate how AMPK, by sensing low energy levels, suppresses mTORC1, and promotes the activation of the autophagy machinery, ensuring cellular homeostasis under stress conditions. AMP-activated Protein Kinase, AMPK; Mammalian Target of Rapamycin, mTOR; Tuberous Sclerosis Complex 2, TSC2; Ras Homolog Enriched in Brain, Rheb
Paper: New Insights into AMPK, as a Potential Therapeutic Target in Metabolic Dysfunction-Associated Steatotic Liver Disease and Hepatic Fibrosis. Haeun An, et al. Biomol Ther (Seoul). 2025 Jan 1;33(1). PMC11704404, F2
Pathway figure: Autophagy initiation regulated by AMPK and mTORC1
